MIR383 (Homo sapiens): relations recorded in Comparative Toxicogenomics Database

MIR383 is affected by 17beta-estradiol [PMID 22113133]; benzo[a]pyrene [PMID 27901495].